Sorafenib (part 1 of 4)
Homo sapiens, Comparative Toxicogenomics Database, MeSH D000077157

Sorafenib results in decreased expression of protein:
- BAK1, BCL2L1, BCL2L11, MCL1 (PMID 16109713)
- CCND1, CCND3, CDK4, CDK6 (PMID 16959960)
- BCL2, PMAIP1 (PMID 17991738)
- BIRC5, XIAP (PMID 18200035)
- GPX4, SLC7A11 (PMID 36321791)
- SNAI2, VIM (PMID 24434019)
- BIRC3 (PMID 20473320)
- CASP3 (PMID 25416439)
- CCND2 (PMID 19001435)
- CFLAR (PMID 17909059)
- CYP1A1 (PMID 35124147)
- PLAU (PMID 30187994)
- RB1 (PMID 17909054)
- SNHG1 (PMID 37927237)
- SQSTM1 (PMID 21858812)

Sorafenib results in decreased phosphorylation of protein:
- AKT1, RPS6, STAT5A (PMID 23036488)
- EIF4EBP1, MAPK1, MAPK3 (PMID 16255777)
- KDR, KIT, PDGFRB (PMID 19139124)
- MAP2K4, MAPK8, MAPK9 (PMID 30187994)
- CRKL, DOK1 (PMID 19366808)
- MAP2K1, MAP2K2 (PMID 17341847)
- EIF4E (PMID 16109713)
- LCK (PMID 21293487)
- MTOR (PMID 20054642)
- RB1 (PMID 17909054)
- RPS6KB1 (PMID 21858812)
- STAT3 (PMID 19001435)
- STAT5A (PMID 26911335)

Sorafenib results in increased expression of protein:
- BAD, BAK1, BAX, BCL2L11 (PMID 18200035)
- ATF4, DDIT4, TNFRSF10B (PMID 21601561)
- CEBPD, GADD45G (PMID 26172295)
- DDIT3, PPP1R15A (PMID 17548474)
- GSDMD, HMGB1 (PMID 33271325)
- ASCL4 (PMID 36321791)
- ATG5 (PMID 18787411)
- CDH1 (PMID 24434019)
- CDKN1B (PMID 19878585)
- CYLD (PMID 21109933)
- HOXD10 (PMID 38197552)
- MTOR (PMID 25416439)
- PINK1 (PMID 28673964)
- SESN2 (PMID 31323261)
- SIRT3 (PMID 40009568)

Sorafenib results in decreased expression of mRNA:
- BCL2, BIRC5, CDK2, CDK9, EGFR, GRB2, HDAC6, HIF1A, IGF1R, MTOR, NRAS, PIK3C2A, PIK3CA, PRKCA (PMID 26409325)
- CCND1 (PMID 19001435)
- CYP1A1 (PMID 35124147)
- MIR224 (PMID 38197552)
- STC1 (PMID 25370841)

Sorafenib results in decreased activity of protein:
- CYP1A1, CYP1B1 (PMID 33814510)
- CYP2C8, CYP2C9 (PMID 33556367)
- MAPK1, MAPK3 (PMID 22963400)
- ABCB11 (PMID 20829430)
- BRAF (PMID 17341847)
- FLT3 (PMID 17205056)
- KCNH2 (PMID 28551711)
- MTOR (PMID 21601561)
- RAF1 (PMID 19139124)
- RET (PMID 17664273)
- SRC (PMID 20881478)
- STAT5A (PMID 17595328)
- TGFB1 (PMID 21360571)

Sorafenib results in increased expression of mRNA:
- IRF5, MDM2, PLK2, PLK3, TXNRD1 (PMID 26409325)
- ATF4, DDIT3, TNFRSF10B (PMID 21601561)
- GADD45B, JUN (PMID 21062976)
- CYLD (PMID 21109933)
- GADD45G (PMID 26172295)
- SIRT3 (PMID 40009568)

Sorafenib results in increased phosphorylation of protein:
- EIF4EBP1, GSK3B, RPS6KB1 (PMID 25416439)
- EIF2A, EIF2AK3 (PMID 17548474)
- AKT1 (PMID 21858812)
- MTOR (PMID 21187475)

Sorafenib results in increased cleavage of protein:
- BAX, BCL2, XIAP (PMID 16109713)
- CASP3, CASP8, CASP9 (PMID 18200035)
- PARP1 (PMID 20054642)

Sorafenib results in decreased activity of protein mutant form:
- ABL1, BCR (PMID 19366808)
- BRAF, RET (PMID 17664273)
- FLT3 (PMID 17205056)
- PDGFRB (PMID 17229632)

Sorafenib affects the localization of protein:
- AIFM1 (PMID 16109713)
- BCL2L11 (PMID 18200035)
- CYCS (PMID 16007148)
- DIABLO (PMID 17991738)
- PRKN (PMID 28673964)

Sorafenib results in decreased phosphorylation of protein mutant form:
- ABL1, BCR (PMID 19366808)
- FLT3, PDGFRA (PMID 21482694)

Sorafenib analog results in decreased expression of protein:
- BIRC5, CCND1 (PMID 21531053)
- AKT1 (PMID 36565974)

Sorafenib results in increased activity of protein:
- CASP3, CASP7 (PMID 19770576)
- CASP9 (PMID 21293487)

Sorafenib results in increased degradation of protein:
- CFLAR, MCL1 (PMID 20071162)
- RET (PMID 17664273)

Sorafenib metabolite results in decreased activity of protein:
- CYP2C8, CYP2C9 (PMID 33556367)

Sorafenib results in increased secretion of protein:
- GPT (PMID 29655783)
- IL1B (PMID 33271325)

Sorafenib affects the phosphorylation of protein:
- MAPK1, MAPK3 (PMID 19129670)

Sorafenib affects the cleavage of protein:
- CASP3 (PMID 20473320)

Sorafenib results in increased expression of protein modified form:
- CASP3 (PMID 32634519)

Sorafenib affects the localization of protein modified form:
- CASP8 (PMID 17909059)

Sorafenib results in decreased expression of protein modified form:
- MAPK14 (PMID 16985072)

Sorafenib results in increased ubiquitination of protein:
- PRKN (PMID 28673964)

Sorafenib results in decreased localization of protein:
- SOX17 (PMID 24154490)

Sorafenib analog results in decreased phosphorylation of protein:
- STAT3 (PMID 21531053)

Sorafenib results in increased susceptibility to protein:
- TNFSF10 (PMID 20071162)

Sorafenib results in increased splicing of mRNA:
- XBP1 (PMID 17548474)

Interactions in context:
- [SNHG1 protein affects the susceptibility to Sorafenib] which affects the expression of ABCB1 protein (PMID 37927237)
- ABCC1 affects the susceptibility to Sorafenib (PMID 24244338)
- ABCC2 affects the susceptibility to Sorafenib (PMID 24244338)
- [SNHG1 protein affects the susceptibility to Sorafenib] which affects the expression of ABCC2 protein (PMID 37927237)
- ABCC3 affects the susceptibility to Sorafenib (PMID 24244338)
- Sorafenib inhibits the reaction [[ABL1 protein mutant form co-treated with Adenosine Triphosphate] results in increased phosphorylation of CRKL protein] (PMID 19366808)
- GSK3B inhibits the reaction [Sorafenib affects the localization of AIFM1 protein] (PMID 17991738)
- [Sorafenib co-treated with 2-(2-chloro-4-iodophenylamino)-N-cyclopropylmethoxy-3,4-difluorobenzamide] affects the localization of AIFM1 protein (PMID 20117835)
- [Sorafenib co-treated with 6-bromoindirubin-3'-oxime] affects the localization of AIFM1 protein (PMID 17991738)
- [Sorafenib co-treated with TNFSF10 protein] affects the localization of AIFM1 protein (PMID 17909059)
- 2-(1H-indazol-4-yl)-6-(4-methanesulfonylpiperazin-1-ylmethyl)-4-morpholin-4-ylthieno(3,2-d)pyrimidine promotes the reaction [Sorafenib results in decreased phosphorylation of AKT1 protein] (PMID 23036488)
- AKT1 protein inhibits the reaction [[Bortezomib co-treated with Sorafenib] results in increased cleavage of CASP3 protein] (PMID 16985072)
- AKT1 protein inhibits the reaction [[Bortezomib co-treated with Sorafenib] results in increased cleavage of CASP9 protein] (PMID 16985072)
- AKT1 protein inhibits the reaction [[Bortezomib co-treated with Sorafenib] results in increased cleavage of PARP1 protein] (PMID 16985072)
- AKT1 protein results in decreased susceptibility to [Bortezomib co-treated with Sorafenib] (PMID 16985072)
- [antrocin analog co-treated with Sorafenib] results in decreased expression of AKT1 protein (PMID 36565974)
- [Bortezomib co-treated with Sorafenib] results in decreased phosphorylation of AKT1 protein (PMID 16985072)
- [Methionine co-treated with Sorafenib] results in decreased phosphorylation of AKT1 protein (PMID 38367245)
- Oxygen deficiency affects the reaction [2-(1H-indazol-4-yl)-6-(4-methanesulfonylpiperazin-1-ylmethyl)-4-morpholin-4-ylthieno(3,2-d)pyrimidine promotes the reaction [Sorafenib results in decreased phosphorylation of AKT1 protein]] (PMID 23036488)
- [arsenic disulfide co-treated with Sorafenib] results in increased expression of ASCL4 protein (PMID 36321791)
- Sorafenib promotes the reaction [ATF4 protein results in increased expression of DDIT4 protein] (PMID 21601561)
- [Sorafenib results in increased expression of ATF4 protein] which results in increased expression of DDIT3 mRNA (PMID 21601561)
- [Sorafenib results in increased expression of ATF4 protein] which results in increased expression of DDIT3 protein (PMID 21601561)
- [Sorafenib results in increased expression of ATF4 protein] which results in increased expression of DDIT4 protein (PMID 21601561)
- [[Sorafenib results in increased expression of ATF4 protein] which results in increased expression of DDIT4 protein] which results in decreased activity of MTOR protein (PMID 21601561)
- [[[Sorafenib results in increased expression of ATF4 protein] which results in increased expression of DDIT4 protein] which results in decreased activity of MTOR protein] which results in decreased expression of BIRC5 protein (PMID 21601561)
- ATG5 protein inhibits the reaction [[Sorafenib co-treated with Vorinostat] results in increased cleavage of CASP8 protein] (PMID 18787411)
- EIF2AK3 protein promotes the reaction [[Sorafenib co-treated with Vorinostat] promotes the reaction [CASP8 protein binds to ATG5 protein binds to HSPA5 protein binds to FAS protein]] (PMID 18787411)
- EIF2AK3 protein promotes the reaction [[Sorafenib co-treated with Vorinostat] results in increased expression of ATG5 protein] (PMID 18787411)
- FADD protein promotes the reaction [[Sorafenib co-treated with Vorinostat] promotes the reaction [CASP8 protein binds to ATG5 protein binds to HSPA5 protein binds to FAS protein]] (PMID 18787411)
- FADD protein promotes the reaction [[Sorafenib co-treated with Vorinostat] results in decreased expression of ATG5 protein] (PMID 18787411)
- FAS protein promotes the reaction [[Sorafenib co-treated with Vorinostat] results in decreased expression of ATG5 protein] (PMID 18787411)
- [Sorafenib co-treated with Vorinostat] promotes the reaction [FAS protein binds to CASP8 protein binds to ATG5 protein binds to HSPA5 protein] (PMID 18787411)
- [Sorafenib co-treated with Vorinostat] results in increased expression of ATG5 protein (PMID 18787411)
- MCL1 protein inhibits the reaction [[Sorafenib co-treated with TNFSF10 protein] affects the folding of and results in increased activity of BAK1 protein] (PMID 17909059)
- [Sorafenib co-treated with TNFSF10 protein] affects the folding of and results in increased activity of BAK1 protein (PMID 17909059)
- Sorafenib promotes the reaction [destruxin B results in increased expression of BAK1 protein] (PMID 24434019)
- [antrocin analog co-treated with Sorafenib] results in increased expression of BAX protein (PMID 36565974)
- BCL2L1 protein inhibits the reaction [Sorafenib affects the folding of and results in increased activity of BAX protein] (PMID 19366808)
- MCL1 protein inhibits the reaction [[Sorafenib co-treated with TNFSF10 protein] affects the folding of and results in increased activity of BAX protein] (PMID 17909059)
- Sorafenib affects the folding of and results in increased activity of BAX protein (PMID 19366808)
- [Sorafenib co-treated with TNFSF10 protein] affects the folding of and results in increased activity of BAX protein (PMID 17909059)
- [Sorafenib co-treated with TNFSF10 protein] affects the localization of BAX protein (PMID 17909059)
- [Paclitaxel co-treated with Sorafenib] results in decreased expression of BCL2 protein (PMID 19664330)
- Resveratrol promotes the reaction [Sorafenib results in decreased expression of BCL2 protein] (PMID 26911335)
- [Sorafenib co-treated with Vitamin K 1] results in decreased expression of BCL2 protein (PMID 20301194)
- Sorafenib inhibits the reaction [Acids results in increased expression of BCL2 protein] (PMID 18512153)
- Sorafenib inhibits the reaction [Taurocholic Acid results in increased expression of BCL2 protein] (PMID 18512153)
- Sorafenib promotes the reaction [destruxin B results in decreased expression of BCL2 protein] (PMID 24434019)
- BCL2L1 protein inhibits the reaction [Sorafenib results in increased cleavage of and results in increased activity of CASP3 protein] (PMID 19366808)
- Resveratrol promotes the reaction [Sorafenib results in decreased expression of BCL2L1 protein] (PMID 26911335)
- [Sorafenib co-treated with TNFSF10 protein] results in decreased expression of BCL2L1 protein (PMID 17909059)
- Sorafenib promotes the reaction [destruxin B results in decreased expression of BCL2L1 protein] (PMID 24434019)
- [Sorafenib co-treated with 2-(1H-indazol-4-yl)-6-(4-methanesulfonylpiperazin-1-ylmethyl)-4-morpholin-4-ylthieno(3,2-d)pyrimidine] results in increased expression of BCL2L11 protein (PMID 23036488)
- Sorafenib inhibits the reaction [[BCR protein mutant form co-treated with Adenosine Triphosphate] results in increased phosphorylation of CRKL protein] (PMID 19366808)
- [Sorafenib co-treated with TNFSF10 protein] promotes the reaction [CASP8 protein modified form results in increased cleavage of BID protein] (PMID 17909059)
- [Sorafenib co-treated with TNFSF10 protein] results in increased cleavage of BID protein (PMID 17909059)
- [Sorafenib co-treated with Vitamin K 1] results in increased cleavage of BID protein (PMID 20301194)
- [Resveratrol co-treated with Sorafenib] results in decreased expression of BIRC5 protein (PMID 26911335)
- Sorafenib inhibits the reaction [IGF1 protein results in increased expression of BIRC5 protein] (PMID 21601561)
- [[Sorafenib results in increased expression of DDIT4 protein] which results in decreased activity of MTOR protein] which results in decreased expression of BIRC5 protein (PMID 21601561)
- Sorafenib inhibits the reaction [BRAF protein mutant form results in increased phosphorylation of MAPK1 protein] (PMID 17664273)
- Sorafenib inhibits the reaction [BRAF protein mutant form results in increased phosphorylation of MAPK3 protein] (PMID 17664273)
- N-acetyl-tyrosyl-valyl-alanyl-aspartyl chloromethyl ketone inhibits the reaction [Sorafenib results in increased activity of CASP1 protein] (PMID 33271325)
- Sorafenib results in increased cleavage of and results in increased activity of CASP1 protein (PMID 33271325)
- Arsenic Trioxide promotes the reaction [Sorafenib results in decreased expression of CASP3 protein] (PMID 25416439)
- Arsenic Trioxide promotes the reaction [Sorafenib results in increased activity of CASP3 protein] (PMID 25416439)
- Boc-D-FMK inhibits the reaction [[Bortezomib co-treated with Sorafenib] results in increased cleavage of CASP3 protein] (PMID 16985072)
- Boc-D-FMK inhibits the reaction [Sorafenib results in increased cleavage of and results in increased activity of CASP3 protein] (PMID 16007148)
- [Bortezomib co-treated with Sorafenib] results in increased cleavage of CASP3 protein (PMID 16985072)
- Resveratrol promotes the reaction [Sorafenib results in increased cleavage of CASP3 protein] (PMID 26911335)
- [Sorafenib co-treated with 2-(1H-indazol-4-yl)-6-(4-methanesulfonylpiperazin-1-ylmethyl)-4-morpholin-4-ylthieno(3,2-d)pyrimidine] results in increased cleavage of CASP3 protein (PMID 23036488)
- [Sorafenib co-treated with 2-(2-chloro-4-iodophenylamino)-N-cyclopropylmethoxy-3,4-difluorobenzamide] results in increased cleavage of CASP3 protein (PMID 20117835)
- [Sorafenib co-treated with PRKN protein] results in decreased expression of CASP3 protein (PMID 28673964)
- [Sorafenib co-treated with TNFSF10 protein] results in increased cleavage of and results in increased activity of CASP3 protein (PMID 17909059)
- [Sorafenib co-treated with TNFSF10 protein] results in increased cleavage of CASP3 protein (PMID 20071162)
- [Sorafenib co-treated with Vitamin K 1] results in increased cleavage of CASP3 protein (PMID 20301194)
- [Sorafenib co-treated with Vorinostat] results in increased cleavage of CASP3 protein (PMID 18787411)
- Sorafenib inhibits the reaction [TGFB1 protein results in increased activity of CASP3 mRNA] (PMID 21360571)
- Sorafenib promotes the reaction [Arsenic Trioxide results in decreased expression of CASP3 protein] (PMID 25416439)
- Sorafenib promotes the reaction [Arsenic Trioxide results in increased activity of CASP3 protein] (PMID 25416439)
- Sorafenib results in increased cleavage of and results in increased activity of CASP3 protein (PMID 16007148, 16109713, 19366808)
- [Sorafenib co-treated with TNFSF10 protein] results in increased cleavage of and results in increased activity of CASP7 protein (PMID 17909059)
- Sorafenib results in increased cleavage of and results in increased activity of CASP7 protein (PMID 16109713)
- Boc-D-FMK inhibits the reaction [Sorafenib results in increased cleavage of and results in increased activity of CASP8 protein] (PMID 16007148)
- EIF2AK3 protein promotes the reaction [[Sorafenib co-treated with Vorinostat] promotes the reaction [FAS protein binds to FADD protein binds to CASP8 protein]] (PMID 18787411)
- EIF2AK3 protein promotes the reaction [[Sorafenib co-treated with Vorinostat] results in increased cleavage of CASP8 protein] (PMID 18787411)
- [Sorafenib co-treated with TNFSF10 protein] results in increased cleavage of and results in increased activity of CASP8 protein (PMID 17909059)
- [Sorafenib co-treated with TNFSF10 protein] results in increased cleavage of CASP8 protein (PMID 20071162)
- [Sorafenib co-treated with Vitamin K 1] results in increased cleavage of CASP8 protein (PMID 20301194)
- [Sorafenib co-treated with Vorinostat] promotes the reaction [CASP8 protein binds to FAS protein binds to FADD protein] (PMID 18787411)
- [Sorafenib co-treated with Vorinostat] results in increased cleavage of CASP8 protein (PMID 18787411)
- Sorafenib results in increased cleavage of and results in increased activity of CASP8 protein (PMID 16007148, 16109713, 17909059)
- Arsenic Trioxide promotes the reaction [Sorafenib results in increased activity of CASP9 protein] (PMID 25416439)
- [Bortezomib co-treated with Sorafenib] results in increased cleavage of CASP9 protein (PMID 16985072)
- MCL1 protein inhibits the reaction [Sorafenib results in increased cleavage of and results in increased activity of CASP9 protein] (PMID 16109713)
- [Sorafenib co-treated with 2-(2-chloro-4-iodophenylamino)-N-cyclopropylmethoxy-3,4-difluorobenzamide] results in increased cleavage of CASP9 protein (PMID 20117835)
- [Sorafenib co-treated with TNFSF10 protein] results in increased cleavage of and results in increased activity of CASP9 protein (PMID 17909059)
- [Sorafenib co-treated with TNFSF10 protein] results in increased cleavage of CASP9 protein (PMID 20071162)
- Sorafenib promotes the reaction [Arsenic Trioxide results in increased activity of CASP9 protein] (PMID 25416439)
- Sorafenib results in increased cleavage of and results in increased activity of CASP9 protein (PMID 16109713)
- Arsenic Trioxide promotes the reaction [Sorafenib results in decreased expression of CCND1 protein] (PMID 25416439)
- [Sorafenib co-treated with Letrozole] results in decreased expression of CCND1 protein (PMID 20054642)
- [Sorafenib co-treated with rottlerin] results in decreased expression of CCND1 protein (PMID 16959960)
- Sorafenib inhibits the reaction [Acids results in increased expression of CCND1 mRNA] (PMID 18512153)
- Sorafenib inhibits the reaction [Acids results in increased expression of CCND1 protein] (PMID 18512153, 18840136)
- Sorafenib inhibits the reaction [Taurocholic Acid results in increased expression of CCND1 mRNA] (PMID 18512153)
- Sorafenib inhibits the reaction [Taurocholic Acid results in increased expression of CCND1 protein] (PMID 18512153, 18840136)
- Sorafenib promotes the reaction [Arsenic Trioxide results in decreased expression of CCND1 protein] (PMID 25416439)
- [Sorafenib co-treated with rottlerin] results in decreased expression of CCND3 protein (PMID 16959960)
- Sorafenib inhibits the reaction [Acids results in increased expression of CCNE1 protein] (PMID 18512153)
- Sorafenib inhibits the reaction [Taurocholic Acid results in increased expression of CCNE1 protein] (PMID 18512153)
- Sorafenib inhibits the reaction [TGFB1 protein results in decreased expression of CDH1 protein] (PMID 21360571)
- Sorafenib promotes the reaction [destruxin B results in increased expression of CDH1 protein] (PMID 24434019)
- Sorafenib promotes the reaction [destruxin B results in decreased expression of CDH2 protein] (PMID 24434019)
- [Sorafenib co-treated with rottlerin] results in decreased expression of CDK4 protein (PMID 16959960)
- [Sorafenib co-treated with rottlerin] results in decreased expression of CDK6 protein (PMID 16959960)
- 2-(1H-indazol-4-yl)-6-(4-methanesulfonylpiperazin-1-ylmethyl)-4-morpholin-4-ylthieno(3,2-d)pyrimidine promotes the reaction [Sorafenib results in increased expression of CDKN1B protein] (PMID 23036488)
- Sorafenib promotes the reaction [2-(1H-indazol-4-yl)-6-(4-methanesulfonylpiperazin-1-ylmethyl)-4-morpholin-4-ylthieno(3,2-d)pyrimidine results in increased expression of CDKN1B protein] (PMID 23036488)
- Sorafenib promotes the reaction [CEBPD protein binds to GADD45G promoter] (PMID 26172295)
- [Sorafenib co-treated with TNFSF10 protein] results in decreased expression of CFLAR protein (PMID 17909059)
- [Sorafenib results in decreased expression of CFLAR protein] which results in increased susceptibility to TNFSF10 protein (PMID 17909059)
- [Sorafenib results in increased degradation of CFLAR protein] which results in increased susceptibility to TNFSF10 protein (PMID 20071162)
- Sorafenib inhibits the reaction [Oleic Acid results in increased expression of COL1A1 mRNA] (PMID 32918399)
- Sorafenib inhibits the reaction [TGFB1 protein results in increased expression of COL1A1 protein] (PMID 21360571)
- Sorafenib inhibits the reaction [TGFB1 protein results in increased expression of COL3A1 protein] (PMID 21360571)
- Sorafenib inhibits the reaction [TGFB1 protein results in increased expression of COL4A1 protein] (PMID 21360571)
- Sorafenib inhibits the reaction [Oleic Acid results in decreased expression of CPT1A mRNA] (PMID 32918399)
- Sorafenib promotes the reaction [destruxin B results in decreased expression of CTNNB1 protein] (PMID 24434019)
- [Sorafenib results in increased expression of CYLD protein] which results in increased expression of NFKBIA protein (PMID 21109933)
- Sorafenib inhibits the reaction [2-(1'H-indole-3'-carbonyl)thiazole-4-carboxylic acid methyl ester results in increased expression of CYP1A1 mRNA] (PMID 35124147)
- Sorafenib inhibits the reaction [2-(1'H-indole-3'-carbonyl)thiazole-4-carboxylic acid methyl ester results in increased expression of CYP1A1 protein] (PMID 35124147)
- Sorafenib inhibits the reaction [beta-Naphthoflavone results in increased expression of CYP1A1 mRNA] (PMID 35124147)
- Sorafenib inhibits the reaction [beta-Naphthoflavone results in increased expression of CYP1A1 protein] (PMID 35124147)
- CYP3A5 protein polymorphism affects the metabolism of Sorafenib (PMID 35099304)
- [Sorafenib results in increased expression of DDIT4 protein] which results in decreased activity of MTOR protein (PMID 21601561)
- [[Sorafenib results in increased expression of DDIT4 protein] which results in decreased activity of MTOR protein] which results in increased susceptibility to TNFSF10 protein (PMID 21601561)
- 6-bromoindirubin-3'-oxime promotes the reaction [Sorafenib affects the localization of DIABLO protein] (PMID 17991738)
- GSK3B inhibits the reaction [Sorafenib affects the localization of DIABLO protein] (PMID 17991738)
- [Sorafenib co-treated with TNFSF10 protein] affects the localization of DIABLO protein (PMID 17909059)
- [Methionine co-treated with Sorafenib] results in increased expression of DUSP3 mRNA (PMID 38367245)
- [Sorafenib co-treated with PI103] inhibits the reaction [EGF protein results in increased phosphorylation of MAP2K1 protein] (PMID 21187475)
- [Sorafenib co-treated with PI103] inhibits the reaction [EGF protein results in increased phosphorylation of MAP2K2 protein] (PMID 21187475)
- [Sorafenib co-treated with PI103] inhibits the reaction [EGF protein results in increased phosphorylation of MAPK1 protein] (PMID 21187475)
- [Sorafenib co-treated with PI103] inhibits the reaction [EGF protein results in increased phosphorylation of MAPK3 protein] (PMID 21187475)
- [Sorafenib co-treated with PI103] inhibits the reaction [EGF protein results in increased phosphorylation of MTOR protein] (PMID 21187475)
- Sorafenib inhibits the reaction [EGF protein results in increased phosphorylation of MAP2K1 protein] (PMID 21187475)
- Sorafenib inhibits the reaction [EGF protein results in increased phosphorylation of MAP2K2 protein] (PMID 21187475)
- Sorafenib inhibits the reaction [EGF protein results in increased phosphorylation of MAPK1 protein] (PMID 17664273, 21187475)
- Sorafenib inhibits the reaction [EGF protein results in increased phosphorylation of MAPK3 protein] (PMID 17664273, 21187475)
- FADD protein promotes the reaction [[Sorafenib co-treated with Vorinostat] results in increased phosphorylation of EIF2A protein] (PMID 18787411)
- FAS protein promotes the reaction [[Sorafenib co-treated with Vorinostat] results in increased phosphorylation of EIF2A protein] (PMID 18787411)
- [Sorafenib co-treated with Vorinostat] results in increased phosphorylation of EIF2A protein (PMID 18787411)
- FADD protein promotes the reaction [[Sorafenib co-treated with Vorinostat] results in increased phosphorylation of EIF2AK3 protein] (PMID 18787411)
- FAS protein promotes the reaction [[Sorafenib co-treated with Vorinostat] results in increased phosphorylation of EIF2AK3 protein] (PMID 18787411)
- [Sorafenib co-treated with Vorinostat] promotes the reaction [FAS protein binds to EIF2AK3 protein] (PMID 18787411)
- [Sorafenib co-treated with Vorinostat] results in increased phosphorylation of EIF2AK3 protein (PMID 18787411)
- Sorafenib inhibits the reaction [MKNK1 protein results in increased phosphorylation of EIF4E protein] (PMID 16109713)
- [Sorafenib results in decreased phosphorylation of EIF4E protein] which results in decreased expression of MCL1 (PMID 21750559)
